Hand, foot and mouth disease
KEGG disease H01326
Category: Viral infectious disease

Hand, foot and mouth disease (HFMD) is a common infection among infants and young children caused by certain enteroviruses in the Picornaviridae family of +ssRNA viruses, such as Coxsackievirus A16 and Enterovirus A71. HFMD is generally a benign febrile exanthematous disease, but complications can occur causing meningitis and encephalitis.

## Pathogens
- Coxsackievirus A16
- Enterovirus A71

## Parent group
- Enterovirus infection

## Classification
- Human diseases in ICD-11 classification > 01 Certain infectious or parasitic diseases > Viral infections characterised by skin or mucous membrane lesions > 1F05  Picornavirus infections presenting in the skin or mucous membranes
- Genome-based classification of infectious diseases > Viral infections > Infections caused by +ssRNA viruses
- Infectious diseases by law in Japan [br08406.html]

## Cross-references
- ICD-11: 1F05.3
- MeSH: D006232
- MedlinePlus: 000965

## References
- Mao Q et al. Coxsackievirus A16: epidemiology, diagnosis, and vaccine. Hum Vaccin Immunother 10:360-7 (2014) doi:10.4161/hv.27087
- Chen KT et al. Epidemiologic features of hand-foot-mouth disease and herpangina caused by enterovirus 71 in Taiwan, 1998-2005. Pediatrics 120:e244-52 (2007) doi:10.1542/peds.2006-3331
- Solomon T et al. Virology, epidemiology, pathogenesis, and control of enterovirus 71. Lancet Infect Dis 10:778-90 (2010) doi:10.1016/S1473-3099(10)70194-8
